(6E)-8-Oxogeranial <=> Iridodial
KEGG reaction R02008

Equation
(6E)-8-Oxogeranial <=> Iridodial

Compounds
- Iridodial (C06069, C10H16O2)
- (6E)-8-Oxogeranial (C17622, C10H14O2)

Substrate-product pairs
- Iridodial / (6E)-8-Oxogeranial (RC02872)

Comment
- reductive cyclization
- incomplete reaction
